MNXR176465: RXN-12621.c

Reaction: an [L-cysteine desulfurase] + AMP + Thiocarboxyadenylated-ThiS-Proteins = an S-sulfanyl-[L-cysteine desulfurase] + a carboxy-adenylated-[ThiS sulfur-carrier protein]
Not balanced or not checked.

The same reaction in each source database:
- ModelSEED rxn23050 (RXN-12621.c): Adenylated-ThiS-Proteins + Persulfurated-L-cysteine-desulfurases = AMP + L-Cysteine-Desulfurases + Thiocarboxyadenylated-ThiS-Proteins
